Caprin1 (MGI:MGI:1858234)
GO-CAM causal activity model. Organism: Mus musculus.

Other statements:
- Caprin1 (located in cytoplasmic stress granule) [PMID 21933836]